Characterised fungal biosynthetic genes: erinacine A (FunBGCs)

Organism: Hericium erinaceus

Genes, in cluster order
- eriB (ARE72239.1): short-chain dehydrogenase/reductase EriB

References: PMID 28371074